A KEGG ortholog group

The ortholog described above: MFS transporter, DHA1 family, hippocampus abundant transcript protein
KEGG ortholog K28666
Symbol: MFSD14

Genes in model organisms
- Homo sapiens (human): SLC71A1, SLC71A2
- Drosophila melanogaster (fruit fly): CG11537, 3L:<20504186..>20505700 CG17637, 3L:20499836..>20501500 CG18281, 3L:<20506032..>20507375 CG5078
- Rattus norvegicus (rat): Slc71a1, Slc71a2
